NAGA (Homo sapiens): relations recorded in Comparative Toxicogenomics Database
Pathway Commons computed the links between genes from records about chemicals. Many just mean that two genes share a chemical or a treatment in the cited papers.

NAGA has its expression controlled by PPARA [PMID 19710929].
NAGA is affected by (+)-catechin [PMID 24763279]; 2,2',4,4'-Tetrabromodiphenyl ether [PMID 31675489]; 3,3',5,5'-tetrabromobisphenol A [PMID 31675489]; Bisphenol B [PMID 34186270]; CGP 52608 [PMID 28238834]; N(alpha)-methyl-L-tryptophan [PMID 31054353]; acrylamide [PMID 32763439]; aflatoxin B1 [PMID 30157460]; all-trans-retinoic acid [PMID 33167477]; aristolochic acid A [PMID 33212167]; benzo[a]pyrene [PMID 27901495]; bisphenol A [PMID 31675489, 34186270, 37567409]; butanal [PMID 26079696]; cisplatin [PMID 27392435, 27594783]; cobalt dichloride [PMID 19320972]; copper(II) sulfate [PMID 19549813]; cyclosporin A [PMID 20106945, 25562108]; decabromodiphenyl ether [PMID 31675489]; formaldehyde [PMID 23649840]; methyl methanesulfonate [PMID 23649840]; nickel atom [PMID 23195993, 25583101]; ochratoxin A [PMID 19287073]; paracetamol [PMID 22230336, 33387578]; pirinixic acid [PMID 19710929]; sodium arsenite [PMID 28589171].
NAGA is affected by sodium dichromate [PMID 17685462]; sunitinib [PMID 31533062]; valproic acid [PMID 25979313].
NAGA is in a complex with RORA.